A drug

## Efficacy
  Active immunization (mumps)

This drug is Mumps virus vaccine live.
KEGG drug D06486
Also called: Mumpsvax (TN)

## Cross-references
  PubChem: 47208142
